Role of CRAF in the evolution of Whole Chromosome Instability (W-CIN)
Mechanisms of aneuploidy induction by RAS and RAF oncogenes. Tamihiro Kamata, et al. Am J Cancer Res. 2011;1(7):955-971. PMC3196290, Figure 2

Role of CRAF in the evolution of Whole Chromosome Instability (W-CIN). Our investigations have provided evidence for a role of deregulated CRAF in the evolution of W-CIN [, ]. This finding came about through studies of impaired activity mutations of BRAF that are detected in human cancer and are involved in the cancer phenotype through their ability to heterodimerise and transactivate CRAF. It was found that deregulated CRAF was involved in driving the evolution of CIN downstream of mutant BRAF. However, the consequent deregulation of the MEK/ERK pathway was found not to be involved in the emergence of aneuploidy but, rather, was found to be required for the growth of aneuploid cells. This discovery fits the previously proposed dual model for the evolution of W-CIN (). A number of MEK/ERK-independent effector pathways have been proposed previously for CRAF, as indicated, but which one(s) of these are involved in the two pathways leading to the evolution of W-CIN are not currently known. CRAF is a known effector of oncogenic RAS, and it will be important to assess in the future whether the emergence of W-CIN in RAS mutant tumours occurs through similar pathways. Our studies also ruled out a role for the most common BRAF mutant, V600EBRAF, as a single mutation in the evolution of W-CIN, which fits with the observation thatV600E-BRAF does not evidently signal through CRAF [] and with the fact the V600EBRAF mutation is primarily linked with CIN-low CRCs []. However, V600EBRAF may function as a second oncogene to support growth/survival of aneuploid cells generated by the first oncogene/TSG in some types of cancers such as melanoma.

Text mining of the figure suggests these Homo sapiens genes: HRAS, NRAS, KRAS, MAP2K2, MAP2K1, MAPK3, MAPK1, RAF1
